pol II promoter:TFIID:TFIIA:TFIIB complex (pol II promoter:TFIID:TFIIA:TFIIB complex [nucleoplasm])
Signalling relations curated in SPIKE. Organism: Homo sapiens.
Generated from Reactome pol_II_promoter_TFIID_TFIIA_TFIIB_complex__nucleoplasm_1

Complex with members: GTF2B, TFIIA